Pimeloyl-CoA biosynthesis in Methanococcus maripaludis (strain C5 / ATCC BAA-1333)

Class: Metabolic intermediate metabolism

Sub-pathway: pimeloyl-CoA from pimelate
Step 1 of 1: 6-carboxyhexanoate--CoA ligase, gene bioW (MmarC5_0001), UniProt A4FVV0, EC 6.2.1.14
  heptanedioate + ATP + CoA = 6-carboxyhexanoyl-CoA + AMP + diphosphate [RHEA:14781]
  Cofactors: Mg(2+)
  Function: Catalyzes the transformation of pimelate into pimeloyl-CoA with concomitant hydrolysis of ATP to AMP.
  Evidence for the pathway: by sequence model
